Organism: Homo sapiens
Location: Membrane; Multi-pass membrane protein
General function: Involved in cell surface receptor linked signaling pathway
Specific function: Receptor for Wnt proteins. Most of frizzled receptors are coupled to the beta-catenin canonical signaling pathway, which leads to the activation of disheveled proteins, inhibition of GSK- 3 kinase, nuclear accumulation of beta-catenin and activation of Wnt target genes. A second signaling pathway involving PKC and calcium fluxes has been seen for some family members, but it is not yet clear if it represents a distinct pathway or if it can be integrated in the canonical pathway, as PKC seems to be required for Wnt-mediated inactivation of GSK-3 kinase. Both pathways seem to involve interactions with G-proteins. May be involved in transduction and intercellular transmission of polarity information during tissue morphogenesis and/or in differentiated tissues
Domains: Fz (PF01392), Frizzled (PF01534)

## Associated metabolites
Calcium

## Gene Ontology
Component: cell part; membrane
Function: transmembrane receptor activity; receptor activity; signal transducer activity; molecular transducer activity
Process: signaling; signaling pathway; cell surface receptor linked signaling pathway

## References
PMID 15489334, PMID 9707618, PMID 9813155, PMID 7558010

Protein: Frizzled-2 (gene FZD2, UniProt Q14332, HMDBP07698, locus 17q21.1); also called Fz-2, FzE2, hFz2